Regulon: Cg1143 regulon
Organism: Corynebacterium glutamicum ATCC 13032
Source: RegPrecise 3
Regulator type: Transcription factor
Size: 6 genes in 3 operons
Method: comparative genomics reconstruction; positions are relative to the first gene's start codon
Regulator family: GntR/Others
Regulator locus tag: cg1143
Regulog: Cg1143 - Corynebacteriaceae

Regulated operons:
Operon COG1914-COG1540-alhA-alhB
  Site: AGATTGTTCAACAATCT at -76 (score 6.4)
  COG1914 (cg1142): Mn2+ and Fe2+ transporters of the NRAMP family
  COG1540 (cg1141): Uncharacterized proteins, homologs of lactam utilization protein B
  alhA (cg1140): Putative allophanate hydrolase 2, subunit 1 (EC 3.5.1.54)
  alhB (cg1139): Putative allophanate hydrolase 2, subunit 2 (EC 3.5.1.54)
Operon Cg1143
  Site: AGATTGTTGAACAATCT at -151 (score 6.4)
  Cg1143 (cg1143): Transcriptional regulator, GntR family
Operon COG4336
  Site: GAATCGTTCAACAATTT at 2 (score 5.3)
  COG4336 (cg2803): hypothetical protein possibly connected to lactam utilization and allophanate hydrolase
